Pathway figure: Small heat shock proteins (sHSPs) regulate apoptosis in the extrinsic and intrinsic apoptotic pathways
Paper: Small Heat Shock Proteins in Cancers: Functions and Therapeutic Potential for Cancer Therapy. Jixian Xiong, et al. Int J Mol Sci. 2020 Sep;21(18):6611. PMC7555140, F1
Automatic matches of the figure's words to Homo sapiens gene names (unchecked): FADD, CASP3, XIAP, HSPB1

Caption: Small heat shock proteins (sHSPs) regulate apoptosis in the extrinsic and intrinsic apoptotic pathways. sHSPs inhibit activation of caspase-8, -10 (a) or caspase-3 (b) to block apoptosis. sHSPs inhibit activation of the intrinsic apoptotic pathway by interacting with bax, bak, or other members of the Bcl-2 family (c), or by inhibiting cytochrome c and Smac release from mitochondria, or binding with cytochrome c (d), or by inhibiting the p53-dependent activation of the proapoptotic Bcl-2 family members (e). sHSPs also interact with PKC or IkB to inhibit caspase-3 activation (f).
